EC 2.6.1.B16: amine transaminase (BRENDA) (part 1 of 2)
Reaction: pyruvate + (S)-1-phenylethylamine = L-alanine + acetophenone
Class: Transferases > Transferring nitrogenous groups > Transaminases
Synonyms: (S)-amine-transaminase, (S)-ATA, (S)-selective amine transaminase, (S)-selective Chromobacterium violaceum omega-transaminase, (S)-selective omega-transaminase, amine transaminase, amine-transaminases, ATA, ATA_SLM16, Ban-TA, Cv-ATA, Cv-omegaTA, HELO 1904, HEWT, omega-amino acid:pyruvate transaminase, omega-TA, omega-transaminase, Rsp-ATA, SpuC
BRENDA pathways: glycine metabolism; serine metabolism
KEGG pathways: Alanine, aspartate and glutamate metabolism; Glycine, serine and threonine metabolism
MetaCyc pathways: L-serine biosynthesis II; glycine biosynthesis III

Protein:
- Chromobacterium violaceum, Ruegeria sp. TM1040, Halomonas elongata [Manta 2017, Weiss 2017, Payer 2017, Planchestainer 2017, Contente 2016]
- isolated from a geothermal Antarctic environmental sample from a shoreline fumarole in Deception Island; Albidovulum sp., Albidovulum sp. SLM16 [Marquez 2019]
- sequence from a a metagenomic library; uncultured bacterium [Steffen-Munsberg 2016]
- GBAA_1636 (Q81SL2); Bacillus anthracis [Steffen-Munsberg 2016]
- spuC (E1V913); Halomonas elongata, Halomonas elongata DSM 2581 [Cerioli 2015]

Reaction and mechanism:
- pyruvate + (S)-1-phenylethylamine = L-alanine + acetophenone (ping-pong reaction mechanism); Albidovulum sp. [Marquez 2019]
- pyruvate + (S)-1-phenylethylamine = L-alanine + acetophenone (reaction mechanism for the half-transamination of L-alanine to pyruvate in (S)-selective Chromobacterium violaceum omega-transaminase by density functional theory calculations, role of a flexible arginine residue, Arg416, in the dual-substrate recognition. The amine is kinetically favored in the half-transamination of L-alanine/pyruvate, whereas the ketone is kinetically favored in the half-transamination of (S)-1-phenylethylamine/acetophenone. The arginine residue facilitates the dual-substrate recognition by functioning as an arginine switch, where the side chain is positioned inside or outside of the active site depending on the substrate. Arg416 participates in the binding of L-alanine by forming a salt bridge to the carboxylate moiety, whereas the conversion of (S)-1-phenylethylamine is feasible in the absence of Arg416, which here represents the case in which the side chain of Arg416 is positioned outside of the active site. Many PLP-dependent enzymes, including transaminases, require the formation of a so-called internal aldimine (E-PLP), before the main reaction. In this process, the PLP coenzyme becomes covalently bound to an active-site lysine residue as a protonated Schiff base, which constitutes the active form of the enzyme. The transamination reaction consists of two half-transamination equilibria. An amino donor is converted to the corresponding ketone or aldehyde, resulting in the conversion of E-PLP to pyridoxamine-5'-phosphate (PMP). The E-PLP is then regenerated by the reaction of another ketone or aldehyde, which is then converted to an amine); Chromobacterium violaceum [Manta 2017]

Natural substrates and products:
- (S)-1-phenylethylamine + pyruvate <=> acetophenone + L-alanine; Chromobacterium violaceum [Manta 2017, Payer 2017]
- (S)-alpha-methylbenzylamine + pyruvate <=> acetophenone + L-alanine; Albidovulum sp., Albidovulum sp. SLM16 [Marquez 2019]
- pyruvate + (S)-1-phenylethylamine -> L-alanine + acetophenone; Albidovulum sp., Albidovulum sp. SLM16 [Marquez 2019]

Substrates and products:
- application of the amine transaminase (ATA) for stereoselective amination of prochiral ketones represents an environmentally benign and economically attractive alternative to transition metal catalyzed asymmetric synthesis, overview; Chromobacterium violaceum [Payer 2017]
- engineered ATAs perform asymmetric synthesis of the respective R-amine with high conversions by using either alanine or isopropylamine as amine donor. Asymmetric synthesis of (R)-2,2-dimethyl-1-phenylpropan-1-amine by amino group transfer to 2,2-dimethyl-1-phenylpropan-1-one catalyzed by ATAs. Isopropylamine or alanine serve as the amine donors. Analysis of specific activities of Rsp-ATA mutant variants towards rac-amine 2,2-dimethyl-1-phenylpropan-1-amine. Enzyme-ligand interaction analysis, overview; Ruegeria sp. TM1040 [Weiss 2017]
- substrate specificity of Ban-TA, overview. Even though enzyme Ban-TA shows a relatively narrow amine substrate scope within the tested substrates, it accepts 2-propylamine, which is a prerequisite for industrial asymmetric amine synthesis. Structural information imply that the so-called dual substrate recognition of chemically different substrates (i.e. amines and amino acids) differs from that in formerly known enzymes. It lacks the normally conserved flipping arginine, which enables dual substrate recognition by its side chain flexibility in other omega-amino acid:pyruvate transaminases. Molecular dynamics studies suggest that another arginine (R162) binds omega-amino acids in Ban-TA, but no side chain movements are required for amine and amino acid binding; Bacillus anthracis [Steffen-Munsberg 2016]
- substrate specificity of wild-type and mutant enzymes, overview. No activity of mutant F84G with (S)-1-phenylethylamine. Analysis of activity of the enzymes with ortho-, meta-, and para-substituted derivatives of fluoroacetophenone, trifluoroacetophenone, methoxyacetophenone, methylacetophenone, nitrobenzaldehyde, fluorobenzaldehyde, trifluorobenzaldehyde, methoxybenzaldehyde, methylbenzaldehyde, and of benzaldehyde, docking study; Halomonas elongata [Contente 2016]
- the enzyme has a clear preference for (S)-(+)-alpha-methylbenzylamine and (S)-(+)-1-methyl-3-phenylpropylamine, having the highest activity toward the former (100% relative activity). The enzyme also shows moderate activity toward aliphatic amino substrates isopropylamine and (S)-(+)-sec-butylamine, with approximately 20% and 40% of relative activity, respectively. The lowest activities (below 10% relative activity) are found when (S)-(+)-1,2,3,4-tetrahydro-1-naphtylamine and (S)-1-phenylbutylamine are used as amino donors; Albidovulum sp., Albidovulum sp. SLM16 [Marquez 2019]
- vanillylamine is a valuable building block for the synthesis of natural products, such as capsaicinoids; Halomonas elongata [Planchestainer 2017]
- (S)-(-)-1-phenyl-ethylamine + 4-nitrobenzaldehyde -> 4-nitrobenzylamine + L-alanine (complete conversion at pH 8.0 and 37°C); Halomonas elongata [Planchestainer 2017]
- (S)-(-)-1-phenyl-ethylamine + cinnamaldehyde -> cinnamylamine + L-alanine; Halomonas elongata [Planchestainer 2017]
- (S)-(-)-1-phenyl-ethylamine + vanillin -> vanillylamine + L-alanine; Halomonas elongata [Planchestainer 2017]
- (S)-1-phenylethylamine + 2-butanone <=> acetophenone + ?; Bacillus anthracis [Steffen-Munsberg 2016]
- (S)-1-phenylethylamine + 2-heptanone <=> acetophenone + ?; Bacillus anthracis [Steffen-Munsberg 2016]
- (S)-1-phenylethylamine + 2-oxoglutarate <=> acetophenone + L-glutamate; Bacillus anthracis [Steffen-Munsberg 2016]
- (S)-1-phenylethylamine + 4-phenyl-2-butanone <=> acetophenone + ?; Bacillus anthracis [Steffen-Munsberg 2016]
- (S)-1-phenylethylamine + beta-tetralone <=> acetophenone + ?; Bacillus anthracis [Steffen-Munsberg 2016]
- (S)-1-phenylethylamine + cyclohexanone <=> acetophenone + ?; Bacillus anthracis [Steffen-Munsberg 2016]
- (S)-1-phenylethylamine + cyclooctanone <=> acetophenone + ?; Bacillus anthracis [Steffen-Munsberg 2016]
- (S)-1-phenylethylamine + methoxyacetone <=> acetophenone + ?; Bacillus anthracis [Steffen-Munsberg 2016]
- (S)-1-phenylethylamine + methylpyruvate <=> acetophenone + methylalanine; Bacillus anthracis [Steffen-Munsberg 2016]
- (S)-1-phenylethylamine + oxaloacetate <=> acetophenone + L-aspartate; Bacillus anthracis [Steffen-Munsberg 2016]
- (S)-1-phenylethylamine + pyruvate <=> acetophenone + L-alanine; Bacillus anthracis [Steffen-Munsberg 2016]
- (S)-1-phenylethylamine + pyruvate <=> acetophenone + L-alanine (mechanism of the conversion of (S)-1-phenylethylamine to acetophenone, overview); Chromobacterium violaceum [Manta 2017]
- (S)-1-phenylethylamine + pyruvate <=> L-alanine + acetophenone; Halomonas elongata [Planchestainer 2017, Contente 2016]
- (S)-1-phenylethylamine + rac-2-methylcyclohexanone <=> acetophenone + ?; Bacillus anthracis [Steffen-Munsberg 2016]
- 2,2-dimethyl-1-phenylpropan-1-one + isopropylamine <=> (R)-2,2-dimethyl-1-phenylpropan-1-amine + acetone (the conversion by all active enzyme mutants lays between 22 and 71% with isopropylamine as amine donor, with enantiomeric excess above 99%, low activity); Ruegeria sp. TM1040 [Weiss 2017]
- 2,2-dimethyl-1-phenylpropan-1-one + L-alanine <=> (R)-2,2-dimethyl-1-phenylpropan-1-amine + pyruvate (the conversion by all active enzyme mutants is complete with L-alanine as amine donor, with enantiomeric excess above 99%); Ruegeria sp. TM1040 [Weiss 2017]
- 2-nitroacetophenone + L-alanine <=> 2-nitro-(S)-1-phenylethylamine + pyruvate; Halomonas elongata [Contente 2016]
- 2-phenylpropionaldehyde + (S)-1-phenylethylamine -> 2-phenylpropylamine + acetophenone (67% conversion of 2-phenylpropionaldehyde); Halomonas elongata, Halomonas elongata DSM 2581 [Cerioli 2015]
- 3-nitroacetophenone + L-alanine <=> 3-nitro-(S)-1-phenylethylamine + pyruvate; Halomonas elongata [Contente 2016]
- 4-nitroacetophenone + L-alanine <=> 4-nitro-(S)-1-phenylethylamine + pyruvate; Halomonas elongata [Contente 2016]
- benzaldehyde + ortho-xylylenediamine -> benzylamine + ? (95% conversion of benzaldehyde; product: conversion rate 90-95%); Halomonas elongata, Halomonas elongata DSM 2581 [Cerioli 2015]
- beta-alanine + pyruvate <=> 4-hydroxybutyrate + L-alanine (high activity); Bacillus anthracis [Steffen-Munsberg 2016]
- cinnamaldehyde + (S)-1-phenylethylamine -> (2E)-3-phenylprop-2-en-1-amine + acetophenone (56% conversion of cinnamaldehyde); Halomonas elongata, Halomonas elongata DSM 2581 [Cerioli 2015]
- isopropylamine + 4-phenylbutan-2-one <=> acetone + (S)-4-phenyl-2-butanamine (high activity, two half reaction steps, overview); uncultured bacterium [Steffen-Munsberg 2016]
- L-alanine + glyoxylate -> pyruvate + glycine (41% conversion of alanine, 97% conversion of glyoxylate); Halomonas elongata, Halomonas elongata DSM 2581 [Cerioli 2015]
- propanal + (S)-1-phenylethylamine -> propylamine + acetophenone (55% conversion of propanal); Halomonas elongata [Cerioli 2015]
- pyruvate + (S)-1-phenylethylamine -> L-alanine + acetophenone (97% conversion of (S)-1-phenylethylamine, less than 5% conversion of (R)-1-phenylethylamine); Halomonas elongata [Cerioli 2015]
- pyruvate + benzylamine -> L-alanine + benzaldehyde (64% conversion of isopropylamine); Halomonas elongata [Cerioli 2015]
- pyruvate + glycine -> L-alanine + glyoxylate (97% conversion of pyruvate); Halomonas elongata, Halomonas elongata DSM 2581 [Cerioli 2015]
- pyruvate + isopropylamine -> L-alanine + acetone (41% conversion of isopropylamine); Halomonas elongata [Cerioli 2015]
- pyruvate + L-serine -> L-alanine + 3-hydroxy-2-oxopropanoate (19% conversion of serine); Halomonas elongata [Cerioli 2015]
- rac-2,2-dimethyl-1-phenylpropan-1-amine + pyruvate <=> 2,2-dimethyl-1-phenylpropan-1-one + L-alanine; Ruegeria sp. TM1040 [Weiss 2017]

Cofactors:
- pyridoxal 5'-phosphate; Halomonas elongata [Cerioli 2015, Contente 2016]
- pyridoxal 5'-phosphate (PLP has a crucial role in dimerstabilization); Chromobacterium violaceum [Payer 2017]
- pyridoxal 5'-phosphate (PLP, dependent on); Ruegeria sp. TM1040 [Weiss 2017]
- pyridoxal 5'-phosphate (dependent on); uncultured bacterium, Bacillus anthracis, Albidovulum sp. [Steffen-Munsberg 2016, Marquez 2019]
- pyridoxal 5'-phosphate (dependent on. Many PLP-dependent enzymes, including transaminases, require the formation of a so-called internal aldimine (E-PLP), before the main reaction. In this process, the PLP coenzyme becomes covalently bound to an active-site lysine residue as a protonated Schiff base, which constitutes the active form of the enzyme. The transamination reaction consists of two half-transamination equilibria. An amino donor is converted to the corresponding ketone or aldehyde, resulting in the conversion of E-PLP to pyridoxamine-5'-phosphate (PMP). The E-PLP is then regenerated by the reaction of another ketone or aldehyde, which is then converted into an amine); Chromobacterium violaceum [Manta 2017]

Activators (+):
- isooctane; Chromobacterium violaceum [Payer 2017]
- methyl tert-butyl ether; Chromobacterium violaceum [Payer 2017]
- Toluene; Chromobacterium violaceum [Payer 2017]

Inhibitors (-):
- isopropyl acetate; uncultured bacterium [Steffen-Munsberg 2016]

KM:
- Michaelis-Menten kinetics, kinetic parameters 50°C and 65°C, using a pseudo-one substrate kinetic model for ping-pong reaction mechanisms; Albidovulum sp. [Marquez 2019]
- reaction kinetics and thermodynamics of wild-type and mutant enzymes; uncultured bacterium [Steffen-Munsberg 2016]
- 0.56 mM for pyruvate (pH 8.0, 37°C); Halomonas elongata [Cerioli 2015]
- 2.57 mM for (S)-1-phenylethylamine (pH 8.0, 37°C); Halomonas elongata [Cerioli 2015]
- 4.4 mM for (S)-alpha-methylbenzylamine (recombinant enzyme, pH 9.5, 65°C); Albidovulum sp. [Marquez 2019]

kcat:
- 0.094 s-1 for (S)-1-phenylethylamine (pH 8.0, 37°C); Halomonas elongata [Cerioli 2015]

kcat/KM:
- 55.8 mM-1 s-1 for (S)-alpha-methylbenzylamine (recombinant enzyme, pH 9.5, 65°C); Albidovulum sp. [Marquez 2019]
- 96.5 mM-1 s-1 for pyruvate (recombinant enzyme, pH 9.5, 65°C); Albidovulum sp. [Marquez 2019]

Specific activity:
- 0.0016 µmol/min/mg (purified recombinant wild-type enzyme, pH 10.0, 30°C, substrates (S)-1-phenylethylamine and 4-phenyl-2-butanone); Bacillus anthracis [Steffen-Munsberg 2016]
- 0.0018 µmol/min/mg (purified recombinant wild-type enzyme, pH 10.0, 30°C, substrates (S)-1-phenylethylamine and rac-2-methylcyclohexanone); Bacillus anthracis [Steffen-Munsberg 2016]
- 0.0019 µmol/min/mg (purified recombinant wild-type enzyme, pH 10.0, 30°C, substrates (S)-1-phenylethylamine and 2-heptanone); Bacillus anthracis [Steffen-Munsberg 2016]
- 0.002 µmol/min/mg (purified recombinant wild-type enzyme, pH 10.0, 30°C, substrates (S)-1-phenylethylamine and cyclohexanone); Bacillus anthracis [Steffen-Munsberg 2016]
- 0.0021 µmol/min/mg (purified recombinant wild-type enzyme, pH 10.0, 30°C, substrates (S)-1-phenylethylamine and 2-butanone); Bacillus anthracis [Steffen-Munsberg 2016]
- 0.0028 µmol/min/mg (purified recombinant wild-type enzyme, pH 10.0, 30°C, substrates (S)-1-phenylethylamine and methoxyacetone); Bacillus anthracis [Steffen-Munsberg 2016]
- 0.0038 µmol/min/mg (purified recombinant wild-type enzyme, pH 10.0, 30°C, substrates (S)-1-phenylethylamine and cyclooctanone); Bacillus anthracis [Steffen-Munsberg 2016]
- 0.0065 µmol/min/mg (pH 8.0, 30°C, substrate rac-2,2-dimethyl-1-phenylpropan-1-amine, mutant Y59W/Y87V/T231A); Ruegeria sp. TM1040 [Weiss 2017]
- 0.0067 µmol/min/mg (purified recombinant wild-type enzyme, pH 10.0, 30°C, substrates (S)-1-phenylethylamine and beta-tetralone); Bacillus anthracis [Steffen-Munsberg 2016]
- 0.007 µmol/min/mg (purified recombinant wild-type enzyme, pH 10.0, 30°C, substrates (S)-1-phenylethylamine and oxaloacetate); Bacillus anthracis [Steffen-Munsberg 2016]
- 0.0115 µmol/min/mg (pH 8.0, 30°C, substrate rac-2,2-dimethyl-1-phenylpropan-1-amine, mutant Y59W/Y87L/T231A); Ruegeria sp. TM1040 [Weiss 2017]
- 0.019 µmol/min/mg (pH 8.0, 30°C, substrate rac-2,2-dimethyl-1-phenylpropan-1-amine, mutant Y59W/Y87L/T231A/L382M); Ruegeria sp. TM1040 [Weiss 2017]
- 0.0324 µmol/min/mg (pH 8.0, 30°C, substrate rac-2,2-dimethyl-1-phenylpropan-1-amine, mutant Y59W/Y87L/T231A/P281S/G429A); Ruegeria sp. TM1040 [Weiss 2017]
- 0.0448 µmol/min/mg (pH 8.0, 30°C, substrate rac-2,2-dimethyl-1-phenylpropan-1-amine, mutant Y59W/Y87L/T231A/G429A); Ruegeria sp. TM1040 [Weiss 2017]
- 0.06 µmol/min/mg (recombinant mutant F84A, pH 8.0, 25°C); Halomonas elongata [Contente 2016]
- 0.0771 µmol/min/mg (pH 8.0, 30°C, substrate rac-2,2-dimethyl-1-phenylpropan-1-amine, mutant Y59W/Y87L/T231A/L382M/G429A); Ruegeria sp. TM1040 [Weiss 2017]
- 0.43 µmol/min/mg (recombinant mutant I258A, pH 8.0, 25°C); Halomonas elongata [Contente 2016]
- 0.5 µmol/min/mg (recombinant mutant Y149F, pH 8.0, 25°C); Halomonas elongata [Contente 2016]
- 0.58 µmol/min/mg (substrate benzaldehyde, cosubstrate isopropylamine, pH 8.0, 37°C); Halomonas elongata [Cerioli 2015]
- 0.94 µmol/min/mg (purified recombinant wild-type enzyme, pH 10.0, 30°C, substrates (S)-1-phenylethylamine and pyruvate or methylpyruvate); Bacillus anthracis [Steffen-Munsberg 2016]
- 1.3 µmol/min/mg (purified recombinant wild-type enzyme, pH 10.0, 30°C, substrates (S)-1-phenylethylamine and 2-oxoglutarate); Bacillus anthracis [Steffen-Munsberg 2016]
- 2.5 µmol/min/mg (purified recombinant wild-type enzyme, pH 10.0, 30°C, substrates beta-alanine and pyruvate); Bacillus anthracis [Steffen-Munsberg 2016]
- 3.99 µmol/min/mg (recombinant wild-type enzyme, pH 8.0, 25°C); Halomonas elongata [Contente 2016]
- 33 µmol/min/mg (purified recombinant enzyme, pH 9.5, 65°C, substrate (S)-alpha-methylbenzylamine); Albidovulum sp. [Marquez 2019]
- 4.43 µmol/min/mg (recombinant mutant W56G, pH 8.0, 25°C); Halomonas elongata [Contente 2016]
- 6 µmol/min/mg (purified recombinant enzyme, pH 9.0, 50°C, substrate (S)-alpha-methylbenzylamine); Albidovulum sp. [Marquez 2019]

Function:
- four mutants of the amine transaminase from Halomonas elongata are generated by an in silico-based design and recombinantly produced in Escherichia coli, purified, and applied to the amination of mono-substituted aromatic carbonyl-derivatives. While benzaldehyde derivatives are excellent substrates, only NO2-acetophenones are transformed into the (S)-amine with a high enantioselectivity. The different behaviour of wild-type and mutated transaminases is assessed by in silico substrate binding mode studies, overview; Halomonas elongata [Contente 2016]
- homology structure modelling of ATA_SLM16 using the crystal structure of the (S)-omega-TA from chromobacterium violaceum (PDB ID 4BA5) as template; Albidovulum sp. [Marquez 2019]
- quantum chemical study of dual-substrate recognition in omega-transaminase. The reaction mechanism for the half-transamination of L-alanine to pyruvate in (S)-selective Chromobacterium violaceum omega-transaminase is investigated using density functional theory calculations. The role of a flexible arginine residue, Arg416, in the dual-substrate recognition is revealed using two different active site models, one including this residue and one lacking it. Molecular docking and molecular dynamics simulations, active site modeling, overview. The amino acids that make up the binding site are Phe22, Leu59, Trp60, Phe88', Tyr153, Ile262, and Thr321', as well as Gly230 and Ala231 and the backbone between them; Chromobacterium violaceum [Manta 2017]
- sequence-structure-function relationship; uncultured bacterium [Steffen-Munsberg 2016]
- structure-function analysis, molecular dynamics simulations, and molecular modeling of substrate recognition. Residue W56 is the only residue in direct contact with alanine's carboxylate. Residue R162, pointing towards the substrate from the active site's entrance is binding the carboxylate indirectly via two water molecules; Bacillus anthracis [Steffen-Munsberg 2016]
- evolution (along with the structure-based classifications, a more practical system groups TAs into two groups according based on the relative position of the amino group being transferred: alpha-transaminases (alpha-TAs) and omega-transaminases (omega-TAs). While the former exclusively transfers amino groups at alpha-position relative to the carbonyl functionality (e.g. alpha-amino acids, alpha-ketoacids), the latter are able to transfer amino groups from substrates bearing it at two or more positions away from the carbonyl moiety (e.g.omega-amino acids). Depending on the selectivity, enantiopure R- and S-amines can be synthetized. This feature is derived from the two naturally occurring fold-types of transaminases, being those belonging to fold-type I known as (S)-ATAs whilst those from fold-type IV are known as (R)-ATAs. Phylogenetic analysis); Albidovulum sp. [Marquez 2019]
- evolution (the ATA enzyme from Ruegeria sp. TM1040 (Rsp-ATA, PDB ID 3FCR) belongs to the ATAs of fold class I); Ruegeria sp. TM1040 [Weiss 2017]
- evolution (the enzyme belongs to the class-III pyridoxal-phosphate-dependent aminotransferase family); Bacillus anthracis [Steffen-Munsberg 2016]
- evolution (the enzyme has a high sequence identity to a fold type I class III transaminase from Pseudomonas fluorescens); uncultured bacterium [Steffen-Munsberg 2016]
- evolution (there are two types of TAs, alpha-transaminases, which convert alpha-amino and alpha-keto acids, and omega-transaminases (omegaTAs), which also accept amino and keto acids in which the amino or keto group is in a non-alpha position relative to the carboxyl group, called omega-amino or omega-keto acids, respectively); Chromobacterium violaceum [Manta 2017]
- physiological function (amine-transaminases (ATAs) are enzymes that catalyze the reversible transfer of an amino group between primary amines and carbonyl compounds); Albidovulum sp. [Marquez 2019]
- physiological function (transaminases (TAs) catalyze the reversible interchange of amino and keto groups, by the use of the coenzyme pyridoxal-5'-phosphate (PLP)); Chromobacterium violaceum [Manta 2017]
- physiological function (transaminases play a central role in the biocatalytic preparation of enantiopure amines and amino acids, challenging reactions to achieve by conventional synthesis); Halomonas elongata [Planchestainer 2017]

Variants:
- comparison of pH-profile and amino acceptor substrate specificity of mutants R162A and R410A and wild-type Ban-TA; Bacillus anthracis [Steffen-Munsberg 2016]
- development of an efficient bioproduction of amines by exploiting the immobilised (S)-selective amine transaminase from Halomonas elongata (HEWT), which shows a very broad substrate scope, tolerating a range of temperatures, pH values, salts, and co-solvents, in a continuous flow-reactor. The immobilised HEWT (imm-HEWT) is applied to continuous-flow reactions maintaining the biocatalyst in a packed-bed reactor to decrease reaction times and increase the productivity. The addition of an in-line purification step allows for the recovery of the pure products without any additional work-up procedure. Method optimization and evaluation, overview; Halomonas elongata [Planchestainer 2017]
- four mutants of the amine transaminase from Halomonas elongata are generated by an in silico-based design and recombinantly produced in Escherichia coli, purified, and applied to the amination of mono-substituted aromatic carbonyl-derivatives. While benzaldehyde derivatives are excellent substrates, only NO2-acetophenones are transformed into the (S)-amine with a high enantioselectivity. The different behaviour of wild-type and mutated transaminases is assessed by in silico substrate binding mode studies, overview; Halomonas elongata [Contente 2016]
- mutational analysis of enzyme-substrate interactions and substrate specificity, overview; Ruegeria sp. TM1040 [Weiss 2017]
- semi-rational mutagenesis study for enzymes with higher activity and higher selectivity, employing the proprietary multi-dimensional-mutagenesis (MDM) and automated generation of mutant (AGM) technologies (c-LEcta); uncultured bacterium [Steffen-Munsberg 2016]
- F84A (site-directed mutagenesis, substrate specificity analysis); Halomonas elongata [Contente 2016]
- F84G (site-directed mutagenesis, substrate specificity analysis); Halomonas elongata [Contente 2016]
- F84L (site-directed mutagenesis, substrate specificity analysis); Halomonas elongata [Contente 2016]
- F84W (site-directed mutagenesis, substrate specificity analysis); Halomonas elongata [Contente 2016]
- G51S (site-directed mutagenesis, the ATA-v2 mutant shows superior operational, temperature and solvent stability as well as improved activity for the pharmaceutical relevant amine product 4-phenyl-2-butanamine appears to be specific for thermal tolerance, compared to wild-type, mutant ATA-v1 shows increased temperature optimum, and features excellent operational stability in biphasic (aqueous/nonpolar solvent) reaction systems at 45°C, when the aqueous phase contained an approximate amine donor-to-acceptor ratio); uncultured bacterium [Steffen-Munsberg 2016]
- I258A (site-directed mutagenesis, substrate specificity analysis); Halomonas elongata [Contente 2016]
- I258G (site-directed mutagenesis, substrate specificity analysis); Halomonas elongata [Contente 2016]
- I258V (site-directed mutagenesis, substrate specificity analysis); Halomonas elongata [Contente 2016]
- N161I/Y164L (site-directed mutagenesis, double mutant ATA-v1 with two point mutations in the cofactor-ring motif shows superior operational, temperature and solvent stability as well as improved activity for the pharmaceutical relevant amine product 4-phenyl-2-butanamine, while the enantioselectivity for (S)-PBA is raised from 59 to 96%, compared to the wild-type enzyme. Compared to wild-type, mutant ATA-v1 shows increased temperature optimum, and features excellent operational stability in biphasic (aqueous/nonpolar solvent) reaction systems at 45°C, when the aqueous phase contained an approximate amine donor-to-acceptor ratio of 50:1. In contrast to wild-type ATA, ATA-v1 seems to resist denaturation upon interfacial contact under turbulent conditions. ATA-v1 appears to slightly gain activity with time in the presence of n-heptane and toluene); uncultured bacterium [Steffen-Munsberg 2016]
- P281S (site-directed mutagenesis, the mutation seems to have a negative effect on specific activity); Ruegeria sp. TM1040 [Weiss 2017]
- R162A (site-directed mutagenesis, compared to wild-type, activities of the R162 mutant drop around ten times if the reaction comprises carboxylic substrates, e.g. when (S)-PEA is employed with pyruvate or succinic semialdehyde as substrates); Bacillus anthracis [Steffen-Munsberg 2016]
- R410A (site-directed mutagenesis, the mutant converts all tested substrate combinations with similar or slightly higher activity compared to wild-type); Bacillus anthracis [Steffen-Munsberg 2016]
- W56A (site-directed mutagenesis, substrate specificity analysis); Halomonas elongata [Contente 2016]
- W56F (site-directed mutagenesis, substrate specificity analysis); Halomonas elongata [Contente 2016]
- W56G (site-directed mutagenesis, substrate specificity analysis); Halomonas elongata [Contente 2016]
- W56L (site-directed mutagenesis, substrate specificity analysis); Halomonas elongata [Contente 2016]
- Y149A (site-directed mutagenesis, substrate specificity analysis); Halomonas elongata [Contente 2016]
- Y149F (site-directed mutagenesis, substrate specificity analysis); Halomonas elongata [Contente 2016]
- Y149G (site-directed mutagenesis, substrate specificity analysis); Halomonas elongata [Contente 2016]
- Y152F (site-directed mutagenesis, the mutation stabilizes the enzyme, the activity is slightly reduced compared to wild-type); Ruegeria sp. TM1040 [Weiss 2017]
- Y59W/T231A (site-directed mutagenesis, inactive mutant); Ruegeria sp. TM1040 [Weiss 2017]
- Y59W/Y87F/T231A (site-directed mutagenesis, inactive mutant); Ruegeria sp. TM1040 [Weiss 2017]
- Y59W/Y87L/T231A (site-directed mutagenesis, specific and enantioimeric conversion of 2,2-dimethyl-1-phenylpropan-1-amine compared to wild-type); Ruegeria sp. TM1040 [Weiss 2017]
- Y59W/Y87L/T231A/G429A (site-directed mutagenesis, specific and enantioimeric conversion of 2,2-dimethyl-1-phenylpropan-1-amine compared to wild-type); Ruegeria sp. TM1040 [Weiss 2017]
- Y59W/Y87L/T231A/L382M (site-directed mutagenesis, specific and enantioimeric conversion of 2,2-dimethyl-1-phenylpropan-1-amine compared to wild-type); Ruegeria sp. TM1040 [Weiss 2017]
- Y59W/Y87L/T231A/L382M/G429A (site-directed mutagenesis, specific and enantioimeric conversion of 2,2-dimethyl-1-phenylpropan-1-amine compared to wild-type); Ruegeria sp. TM1040 [Weiss 2017]
- Y59W/Y87L/Y152F/T231A/L382M/G429A (site-directed mutagenesis, specific and enantioimeric conversion of 2,2-dimethyl-1-phenylpropan-1-amine compared to wild-type); Ruegeria sp. TM1040 [Weiss 2017]
- Y59W/Y87V/T231A (site-directed mutagenesis); Ruegeria sp. TM1040 [Weiss 2017]

Subunits:
- the monomer-dimer equilibrium has an effect on enzyme storage stability. After 3-4 days of incubation, the enzyme activity starts to decrease at the same time as monomers start to show up in the BN-PAGE. Cofactor has a crucial role in dimerstabilization; Chromobacterium violaceum [Payer 2017]
- dimer (2 * 54000, SDS-PAGE); Halomonas elongata [Cerioli 2015]
- homodimer; Chromobacterium violaceum [Payer 2017]
- homodimer (2 * 51170, sequence calculation, 2 * 37000, about, recombinant enzyme, SDS-PAGE); Albidovulum sp. [Marquez 2019]
- homotetramer; uncultured bacterium [Steffen-Munsberg 2016]

Molecular weight:
- 109000 Da (gel filtration); Halomonas elongata [Cerioli 2015]
- 54000 Da (2 * 54000, SDS-PAGE); Halomonas elongata [Cerioli 2015]
- 75000 Da (recombinant enzyme, gel filtration); Albidovulum sp. [Marquez 2019]

pH optimum:
- 10; Halomonas elongata [Cerioli 2015]
- 10 (assay at); Bacillus anthracis [Steffen-Munsberg 2016]
- 8 (assay at); uncultured bacterium, Halomonas elongata [Steffen-Munsberg 2016, Planchestainer 2017, Contente 2016]
- 8-9 (assay at); Ruegeria sp. TM1040 [Weiss 2017]
- 8.2 (assay at); Chromobacterium violaceum [Payer 2017]
- 9.5; Albidovulum sp. [Marquez 2019]

References:
[Cerioli 2015] Cerioli, L.; Planchestainer, M.; Cassidy, J.; Tessaro, D.; Paradisi, F. Characterization of a novel amine transaminase from Halomonas elongata (2015), J. Mol. Catal. B, 120, 141-150.
[Manta 2017] Manta, B.; Cassimjee, K.; Himo, F. Quantum chemical study of dual-substrate recognition in omega-transaminase (2017), ACS Omega, 2, 890-898 .
[Steffen-Munsberg 2016] Steffen-Munsberg, F.; Matzel, P.; Sowa, M.; Berglund, P.; Bornscheuer, U.; Hoehne, M. Bacillus anthracis omega-amino acid pyruvate transaminase employs a different mechanism for dual substrate recognition than other amine transaminases (2016), Appl. Microbiol. Biotechnol., 100, 4511-4521 .
[Weiss 2017] Weiss, M.S.; Pavlidis, I.V.; Spurr, P.; Hanlon, S.P.; Wirz, B.; Iding, H.; Bornscheuer, U.T. Amine transaminase engineering for spatially bulky substrate acceptance (2017), ChemBioChem, 18, 1022-1026 .
[Marquez 2019] Marquez, S.L.; Atalah, J.; Blamey, J.M. Characterization of a novel thermostable (S)-amine-transaminase from an Antarctic moderately-thermophilic bacterium Albidovulum sp. SLM16 (2019), Enzyme Microb. Technol., 131, 109423 .
[Payer 2017] Payer, S.; Schrittwieser, J.; Kroutil, W. Vicinal diamines as smart cosubstrates in the transaminase-catalyzed asymmetric amination of ketones (2017), Eur. J. Org. Chem., 2017, 2553-2559 .
[Planchestainer 2017] Planchestainer, M.; Contente, M.; Cassidy, J.; Molinari, F.; Tamborini, L.; Paradisi, F. Continuous flow biocatalysis Production and in-line purification of amines by immobilised transaminase from Halomonas elongata (2017), Green Chem., 19, 372-375 .
[Contente 2016] Contente, M.L.; Planchestainer, M.; Molinari, F.; Paradisi, F. Stereoelectronic effects in the reaction of aromatic substrates catalysed by Halomonas elongata transaminase and its mutants (2016), Org. Biomol. Chem., 14, 9306-9311 .